MNXR170998: reaction in the MetaNetX namespace

Reaction: uridine(54) in tRNA (MNXM1089958) = pseudouridine(54) in tRNA (MNXM1090839)
Not balanced or not checked.

The same reaction in each source database:
- Rhea 57876: uridine(54) in tRNA = pseudouridine(54) in tRNA
